# Pyrifenox
KEGG compound C18804

[Properties]
Formula: C14H12Cl2N2O
Exact mass: 294.0327
Mol weight: 295.1639

[Classification]
Pesticides > Pesticides > Fungicides > Pyridine fungicides

[Cross-references]
CAS: 88283-41-4
PubChem: 124489478
ChEBI: 81972
